A biosynthetic gene cluster
Organism: Streptomyces hygroscopicus (NCBI taxon 1912)
Biosynthetic class: PKS
Locus: DQ914285.1
Annotation: completeness unknown, quality questionable.

Genes, in cluster order
gdmPKS (ABI93779.1; 3053 aa, + strand): GdmPKS. predicted role: biosynthetic; domain order PKS_DH - PKS_ER - PKS_KR - PKS_PP - PKS_KS(Modular-KS) - PKS_AT - PKS_DH - PKS_KR - PKS_PP
gdmF (ABI93780.1; 257 aa, + strand): GdmF
gdmM (ABI93781.1; 547 aa, + strand): GdmM. predicted role: biosynthetic, additional
gdmN (ABI93782.1; 683 aa, - strand): GdmN. predicted role: biosynthetic, additional; domains Carbam_trans_N
gdmH (ABI93783.1; 370 aa, - strand): GdmH. predicted role: biosynthetic, additional; domain order FkbH
gdmI (ABI93784.1; 370 aa, - strand): GdmI. predicted role: biosynthetic, additional; domains Acyl-CoA_dh_N, Acyl-CoA_dh_M, Acyl-CoA_dh_1
gdmJ (ABI93785.1; 91 aa, - strand): GdmJ. predicted role: biosynthetic, additional; domain order PP-binding
gdmK (ABI93786.1; 288 aa, - strand): GdmK. predicted role: biosynthetic, additional
gdmG (ABI93787.1; 218 aa, + strand): gdmG. predicted role: biosynthetic, additional; domains Methyltransf_3
gdmRII (ABI93788.1; 927 aa, - strand): GdmRII. predicted role: regulatory
gdmO (ABI93789.1; 354 aa, - strand): GdmO. predicted role: biosynthetic, additional; domains DHQ_synthase
gdmP (ABI93790.1; 400 aa, - strand): GdmP. predicted role: biosynthetic, additional; domains p450
gdmRI (ABI93791.1; 968 aa, - strand): GdmRI. predicted role: regulatory

References: PMID 18214443

This cluster makes geldanamycin (MIBiG BGC0000068).

Compounds
geldanamycin: C29H40N2O9, 560.2734 Da; SMILES C[C@H]1C[C@@H]([C@@H]([C@H](/C=C(/[C@@H]([C@H](/C=C\C=C(\C(=O)NC2=CC(=O)C(=C(C1)C2=O)OC)/C)OC)OC(=O)N)\C)C)O)OC; bioactivity: antibacterial, antifungal, antiprotozoal, cytotoxic; database ids pubchem:5288382